Candidate Homo sapiens genes, from OCR of the figure and alias matching: APC, SI, ATR, ATM, AIR, FANCD2, MUS81, SMO

Caption: Cell cycle-related networks correlated with the 26S proteasome delta subunit, non-ATPase 12 (PSMD12) family gene in breast cancer (BRCA). MetaCore pathway analysis of biological processes revealed that pathways related to "DNA damage_Intra S-phase checkpoint" were significantly associated with BRCA development.
Paper: Prognostic and immune infiltration signatures of proteasome 26S subunit, non-ATPase (PSMD) family genes in breast cancer patients. Do Thi Minh Xuan, et al. Aging (Albany NY). 2021 Nov 30;13(22):24882-24913. PMC8660617, F14
Pathway figure: Prognostic and immune infiltration signatures of proteasome 26S subunit, non-ATPase (PSMD) family genes in breast cancer patients
